Organism: Bacillus cereus (strain AH187)

Sub-pathway: L-valine from pyruvate
Step 3 of 4: Dihydroxy-acid dehydratase, gene ilvD (BCAH187_A1969), UniProt B7HMM7, EC 4.2.1.9
  (2R)-2,3-dihydroxy-3-methylbutanoate => 3-methyl-2-oxobutanoate + H2O [RHEA:24809]
  (2R,3R)-2,3-dihydroxy-3-methylpentanoate => (S)-3-methyl-2-oxopentanoate + H2O [RHEA:27694]
  Cofactors: [2Fe-2S] cluster, Mg(2+)
  Function: Functions in the biosynthesis of branched-chain amino acids. Catalyzes the dehydration of (2R,3R)-2,3-dihydroxy-3-methylpentanoate (2,3-dihydroxy-3-methylvalerate) into 2-oxo-3-methylpentanoate (2-oxo-3-methylvalerate) and of (2R)-2,3-dihydroxy-3-methylbutanoate (2,3-dihydroxyisovalerate) into 2-oxo-3-methylbutanoate (2-oxoisovalerate), the penultimate precursor to L-isoleucine and L-valine, respectively.
  Evidence for the pathway: by sequence model

Pathway: L-valine biosynthesis (amino-acid biosynthesis) in Bacillus cereus (strain AH187).
